pmt-2 (Phosphoethanolamine N-methyltransferase 2, Q22993), Caenorhabditis elegans
============================================================

Lipid metabolism enzyme curated in SwissLipids (SLP:000000514). Curated reactions: 2.

- N,N-dimethylethanolamine phosphate + S-adenosyl-L-methionine => phosphocholine + S-adenosyl-L-homocysteine + H(+) [RHEA:25326]
- S-adenosyl-L-methionine + N-methylethanolamine phosphate => H(+) + S-adenosyl-L-homocysteine + N,N-dimethylethanolamine phosphate [RHEA:25322]